CCL18 promotes breast cancer progression by exosomal miR-760 activation of ARF6/Src/PI3K/Akt pathway
CCL18 promotes breast cancer progression by exosomal miR-760 activation of ARF6/Src/PI3K/Akt pathway. Xiaojia Huang, et al. Mol Ther Oncolytics. 2022 Jun 16;25:1-15. PMC8971730, GA1

Figure

Text mining of the figure suggests these Homo sapiens genes: CCL18, MIR760, ARF6, ASAP1, MYCBPAP, SRC, FGR, FYN, YES1, PIK3CA, PIK3CB, PIK3CD, PIK3CG, PIK3R3, PIK3R4, PIK3R5, PIK3R6, PIK3R1, PIK3R2, AKT1, AKT2, AKT3
